Copper Sulfate
Ovis aries, Comparative Toxicogenomics Database, MeSH D019327

Interactions in context:
- Copper Sulfate affects the reaction [Peroxynitrous Acid results in decreased activity of PRNP protein] (PMID 14713301)
- Glutathione inhibits the reaction [Copper Sulfate affects the reaction [Peroxynitrous Acid results in decreased activity of PRNP protein]] (PMID 14713301)
- TXN protein inhibits the reaction [Copper Sulfate affects the reaction [Peroxynitrous Acid results in decreased activity of PRNP protein]] (PMID 14713301)
